Peroxisome proliferator-activated receptor gamma coactivator 1 (PGC-1A) in the onset of Parkinson’s disease
PGC-1s in the Spotlight with Parkinson’s Disease. Elena Piccinin, et al. Int J Mol Sci. 2021 Apr;22(7):3487. PMC8036867, F2

The role of peroxisome proliferator-activated receptor gamma coactivator 1 (PGC-1α) in the onset of Parkinson’s disease. (A) In healthy subjects, damaged mitochondria are promptly replaced with new functional organelles. Mitochondrial depolarization induces PTEN-induced putative kinase 1 (PINK1) to phosphorylate serine 65 residue of ubiquitin (pSer65Ub) and of Parkin, which in turn interact together to increase the PINK1 phosphorylation rate of Parkin. The activation of the PINK1/Parkin pathway promotes the degradation of dysfunctional mitochondria via mitophagy and concomitantly induces the expression of PGC-1α by the ubiquitination of PARIS and α-synuclein. By coactivating nuclear receptors (NRs) or transcription factors (TFs), PGC-1α promotes the expression of genes involved in mitochondrial biogenesis (mitochondrial transcription factor A, TFAM) and antioxidant response (superoxide dismutase 2, SOD2; glutathione peroxidase 1, GPX1). (B) In Parkinson’s disease individuals, PINK1 and Parkin usually display loss-of-function mutations. Therefore, the PINK1/Parkin axis cannot prevent the accumulation of dysfunctional mitochondria due to its inability to sustain mitophagy. At the same time, altered Parkin fails to promote the degradation of both PARIS and α-synuclein, which start to accumulate in the nucleus inhibiting PGC-1α transcription. The low levels of PGC-1α observed in PD patients are not sufficient to induce the expression of genes involved in the renewal of mitochondria and in the antioxidant response. Thereby, reactive oxygen species (ROS) start to accumulate, finally leading to the damage and the death of dopaminergic neurons. Dashed lines and soft colours represent inhibited actions/pathways.

Possible Homo sapiens genes, matched automatically to the figure's text: PINK1, GPX1, SOD2, TFAM
